Formation, Mallory body leads to Formation, Liver fibrosis
Key event relationship 860, AOP-Wiki
Upstream event: Formation, Mallory body
Downstream event: Formation, Liver fibrosis

Part of:
- Phospholipase A2 (LPLA2) inhibitors leading to hepatotoxicity (AOP 130)